Reaction class: C1y-C1z:*-O1a:C1a+C1x+C1y-C1a+C1x+C1y
KEGG reaction class RC01315 (atom-type changes at the reaction centre, the different atoms and the matched atoms)

Substrate-product pairs:
6-Deoxyerythronolide B / Erythronolide B

Reactions:
6-Deoxyerythronolide B + 2 Reduced ferredoxin + 2 H+ + Oxygen <=> Erythronolide B + 2 Oxidized ferredoxin + H2O (R05270)

Pathways:
Biosynthesis of 12-, 14- and 16-membered macrolides (rn00522)
Metabolic pathways (rn01100)
Biosynthesis of secondary metabolites (rn01110)

Orthologs:
6-deoxyerythronolide B hydroxylase [EC:1.14.15.35] (K14366)
